A compound

Properties
- Formula: C12H14N4O4S
- Exact mass: 310.0736
- Mol weight: 310.33

The compound described above: Sulfadoxine
KEGG compound C07630

Comment
- Same as: D00580

Cross-references
- CAS: 2447-57-6
- PubChem: 9832
- ChEBI: 9329
- J-GLOBAL: J21.373J
